Dimethylarsinous acid
KEGG compound C20300

## Properties
  Formula: C2H7AsO
  Exact mass: 121.9713
  Mol weight: 122.00

## Reactions
  2 S-Adenosyl-L-methionine + Arsenic triglutathione + 2 Thioredoxin + H2O <=> 2 S-Adenosyl-L-homocysteine + Dimethylarsinous acid + 3 Glutathione + 2 Thioredoxin disulfide (R12918, EC 2.1.1.137)

## Pathways
  Chemical carcinogenesis - reactive oxygen species (map05208)

## Networks
  Mitochondrial ROS formation (cancer) (nt06252)

## Cross-references
  CAS: 55094-22-9
  PubChem: 163312038
